Mechanism of sorafenib-inhibiting inflammation induced by LPS
Sorafenib inhibits LPS-induced inflammation by regulating Lyn-MAPK-NF-kB/AP-1 pathway and TLR4 expression. Xiaolian Li, et al. Cell Death Discov. 2022;8:281. PMC9184561, F7

In the inflammatory reaction induced by LPS, sorafenib inhibits the activation of tyrosine kinase Lyn, and then reduce the phosphorylation of its downstream proteins MAPKp38 and JNK. Sorafenib decreases the activation of c-jun and p65, and then reduces the nucleation of AP-1 and NF-κB, and then reduces the production and release of inflammatory factors such as IL-6, IL-1β, and TNF-α. In addition, sorafenib can also inhibit LPS-induced inflammatory response by inhibiting the expression of TLR4 on the macrophage membrane.

Automatic matches of the figure's words to Homo sapiens gene names (unchecked): LBP, LYN, TAB2, TRAF6, IL6
Automatic matches of the figure's words to Mus musculus gene names (unchecked): Lbp, Lyn, Tab2, Traf6, Tab1, Il6
